MPS IIIC - Sanfilippo syndrome C

Organism: Homo sapiens
Source: Reactome R-HSA-2206291

Part of: Mucopolysaccharidoses

Mucopolysaccharidosis III (Sanfilippo syndrome) was described in 1963 by a pediatrician named Sylvester Sanfilippo (J. Pediat. 63: 837838, 1963, no reference). Mucopolysaccharidosis type IIIC (MPS IIIC, Sanfilippo syndrome C; MIM:252930) is an autosomal recessive genetic disorder due to the loss of heparan alpha-glucosaminide N-acetyltransferase (HGSNAT; MIM:610453) that normally acetylates the non-reducing terminal alpha-glucosamine residue of heparan sulfate. The molecular defects underlying MPS IIIC remained unknown for almost three decades due to the low tissue content and instability of HGSNAT. But, during the last decade, the gene was cloned in parallel by two different groups and shown to contain 18 exons and span approximately 62Kb (Fan et al. 2006, Hrebicek et al. 2006). Loss of HGSNAT results in build up of this glycosaminglycan (GAG) in cells and tissues and is characterized by severe central nervous system degeneration but only with mild somatic disease and death occurs typically during the second or third decade of life (Kresse et al. 1978, Klein et al. 1978, Feldhammer et al. 2009, de Ruijter et al. 2011).
Evidence (PubMed): 19479962, 21235449, 16960811, 17033958, 33384, 153835

Steps (the source gives no order):

1. Defective HGSNAT does not acetylate Heparan sulfate chain(3)
Enzyme misfolding due to missense mutations results in incorrect glycosylation therefore HGSNAT is not targeted to the lysosome and stays in the ER (Feldhammer et al. 2009). This, together with mutations giving rise to nonsense-mediated mRNA decay (Fedele & Hopwood 2010), appear to be the major molecular mechanisms underlying MPSIIIC. More than 50 mutations are known in the HGSNAT gene. Some of them drastically reduce enzyme activity; W403C/A615T double mutant (Fedele & Hopwood 2010), R344C, S518F and R384X (Fedele et al. 2007, Ruijter et al.2008).
Failed reaction: it does not take place, and no products form. Normal inputs: Ac-CoA [cytosol] + Heparan sulfate chain(3) [lysosomal lumen]
Defective catalyst: HGSNAT mutants [lysosomal membrane], lacking its normal heparan-alpha-glucosaminide N-acetyltransferase activity (EC 2.3.1.78)
Where:
  Ac-CoA = acetyl-CoA(4-)
  Heparan sulfate chain(3) = alpha-D-GlcN-(1->4)-beta-D-IdoA2S-(1->4)-alpha-D-GlcNS3S-(1->4)-beta-D-GlcA-(1->3)-beta-D-Gal-(1->3)-beta-D-Gal-(1->4)-beta-D-Xyl-yl group
  HGSNAT mutants = any of HGSNAT R344C, HGSNAT R384*, HGSNAT S518F, HGSNAT W403C;A615T
Evidence (PubMed): 20583299, 17397050, 19823584, 18024218

2. Defective HGSNAT does not acetylate Heparan chain(1)
Enzyme misfolding due to missense mutations results in incorrect glycosylation therefore HGSNAT is not targeted to the lysosome and stays in the ER (Feldhammer et al. 2009). This, together with mutations giving rise to nonsense-mediated mRNA decay (Fedele & Hopwood 2010), appear to be the major molecular mechanisms underlying MPSIIIC. More than 50 mutations are known in the HGSNAT gene. Some of them drastically reduce enzyme activity; W403C/A615T double mutant (Fedele & Hopwood 2010), R344C, S518F and R384X (Fedele et al. 2007, Ruijter et al.2008).
Failed reaction: it does not take place, and no products form. Normal inputs: Ac-CoA [cytosol] + GlcN- group [lysosomal lumen]
Defective catalyst: HGSNAT mutants [lysosomal membrane], lacking its normal heparan-alpha-glucosaminide N-acetyltransferase activity (EC 2.3.1.78)
Where:
  GlcN- group = alpha-D-GlcN-(1->4)-beta-D-GlcA-(1->3)-beta-D-Gal-(1->3)-beta-D-Gal-(1->4)-beta-D-Xyl-yl group
Evidence (PubMed): 20583299, 17397050, 19823584, 18024218

Members (1): HGSNAT